Organism: Mus musculus
Source: miRTarBase
Content: experimentally tested microRNA to target interactions; genes are those of the organism named

Weak evidence from HITS-CLIP聽, PMID 24038734 (16):
Muc15, Unc5b, Cacul1, Med28, Prkx, Mcts1, Glcci1, Syt2, Phka1, Zxda, Il1rapl1, Kif5c, Fasl, Bach1, Ptp4a2, Nfat5

microRNA: hsa-miR-3941
